Dtymk: innate immunity interactions
Curated in InnateDB. Organism: Mus musculus.

Complex of 291 interactors (physical association; G3bp1 rna, Mug1 rna, Sepsecs rna, Kif24 rna, Rtn3 rna, Tmem210 rna, Bpifb5 rna, Bcas1 rna, Mamld1 rna, 4933411K16Rik rna, Mfge8 rna, Tead3 rna, Cope rna, P4htm rna, Dnttip1 rna, Rab11fip2 rna, Dnajc10 rna, Src rna, Fbxo28 rna, Fstl4 rna, Mrpl15 rna, Zc3h10 rna, Mob3b rna, Mt4 rna, Bdkrb1 rna, Hmox1 rna, 6030452D12Rik rna, Ubr3 rna, Ikbke rna, Ctnna1 rna, Dcaf7 rna, Kndc1 rna, Camk1g rna, Dcaf5 rna, Hira rna, Ranbp2 rna, Kpnb1 rna, Mink1 rna, BC025446 rna, 1700019G17Rik rna, Ddx17 rna, Taar9 rna, Pgf rna, Mapk8ip2 rna, Rps2 rna, Slc25a4 rna, Chid1 rna, Slc25a1 rna, Pycrl rna, Tmprss3 rna, Gm6460 rna, Draxin rna, Tnxb rna, Fus rna, Rangap1 rna, Stk17b rna, Gtpbp6 rna, Fgfr4 rna, Miox rna, 2310061C15Rik rna, Tnrc6c rna, Nlrc5 rna, Epn1 rna, Dlst rna, Neu1 rna, Asb13 rna, Rere rna, Luc7l2 rna, Srsf1 rna, Ccnc rna, Ebf4 rna, Chd4 rna, Mknk2 rna, Hadh rna, Scarf2 rna, 2310036O22Rik rna, Acsf2 rna, Cxcr4 rna, Ddi2 rna, Mtch2 rna, Zfp692 rna, Ifngr2 rna, March6 rna, Rundc3a rna, Snhg3 rna, Kpna2 rna, Sox15 rna, BC005537 rna, Hdac10 rna, Pcsk7 rna, Npm3 rna, Pfkl rna, Gabarap rna, Serpina10 rna, Ddx51 rna, Sdk2 rna, Csnk1g2 rna, Pi4ka rna, Rnf115 rna, Sumo3 rna, Gnpat rna, Masp2 rna, Tbrg4 rna, Vamp2 rna, Sdf2l1 rna, Alg9 rna, Cth rna, Parvg rna, Tssk5 rna, Sh3rf1 rna, Zranb2 rna, Sec24c rna, Recql5 rna, Psmd6 rna, Parl rna, Rsl24d1 rna, Rnf5 rna, Mdn1 rna, Rab4b rna, Rexo1 rna, Thumpd3 rna, Atp13a2 rna, Pou2af1 rna, Timm23 rna, Chd3 rna, Tmbim6 rna, Ifrd2 rna, Srsf5 rna, Gnas rna, Smg5 rna, Hnrnpab rna, Mal rna, Pex19 rna, Srpr rna, Rnf4 rna, Olfr1163 rna, Traf2 rna, Bap1 rna, Aspa rna, Shisa5 rna, Acaca rna, Ddx50 rna, Olfr684 rna, Rbx1 rna, Coq6 rna, Dtnb rna, Eif4g1 rna, Morc2a rna, Opn5 rna, Anapc2 rna, Lrrc33 rna, Rabggtb rna, Pdia6 rna, Tcf3 rna, Glt8d1 rna, Wdr61 rna, Inhbb rna, Adnp2 rna, Ilf3 rna, Ubp1 rna, Ranbp3 rna, R3hdm1 rna, Mcm7 rna, Xrn2 rna, Hiat1 rna, Mcm4 rna, Pa2g4 rna, P2rx4 rna, Dand5 rna, Slc29a1 rna, Elovl1 rna, Ccna2 rna, Rbm38 rna, Dtymk rna, Appbp2 rna, ORF61 rna, Mef2d rna, Mkrn1 rna, Tkt rna, Ddx49 rna, Dgkz rna, Amy1 rna, Nat10 rna, Ankzf1 rna, Cabin1 rna, Ptp4a2 rna, Lactb2 rna, Pml rna, Imp3 rna, Polr2d rna, Bst2 rna, Emd rna, 2010204K13Rik rna, D4Wsu53e rna, Lrrc71 rna, Rcl1 rna, Arhgap23 rna, Ahcy rna, Bhlhe40 rna, Cyb5r1 rna, Bag3 rna, Ivns1abp rna, Lphn1 rna, Ak2 rna, Spcs3 rna, Tug1 rna, Nedd8 rna, B4galt1 rna, Pitpnm2 rna, 2410001C21Rik rna, Actc1 rna, Rasal1 rna, Rnf123 rna, TDPOZ1 rna, 1300001I01Rik rna, Xrcc6bp1 rna, Rer1 rna, Cyb5b rna, Pcnp rna, Stmn1 rna, Nup62 rna, Gna11 rna, Ncapd2 rna, Dpp7 rna, Vipas39 rna, Arfgap1 rna, Cd72 rna, Mll2 rna, Klhdc2 rna, Mll3 rna, Rmnd1 rna, 2810008D09Rik rna, Wdr77 rna, Slc35c2 rna, Tlk2 rna, Pdcd6 rna, Irf3 rna, Rgl2 rna, Rrnad1 rna, Clk1 rna, BC005624 rna, Zcchc17 rna, Fermt3 rna, Dync1li1 rna, Ing4 rna, Ace rna, Mettl22 rna, Tef rna, Dnaja3 rna, Pafah1b3 rna, Pdcd11 rna, Atp2a1 rna, Sall1 rna, Ctsa rna, Atg4d rna, Rbm6 rna, Slc25a12 rna, Psmb7 rna, Dctn2 rna, Ino80 rna, Chtop rna, Fbxl3 rna, Bmi1 rna, Csnk1d rna, Arl1 rna, Clcn4-2 rna, Tuba3a rna, Oxct1 rna, Trim25 rna, Tbc1d23 rna, Pnp rna, Mbtd1 rna, Trim11 rna, Akt3 rna, Kif1c rna, Prpsap1 rna, Smap2 rna, Larp1 rna, Olfr456 rna, Supt4h1 rna, Spata2 rna, Uhrf1bp1l rna, Sae1 rna). rna immunoprecipitation, B cell, spleen, PMID 23553835